Organism: Deinococcus deserti VCD115
Source: RegPrecise 3
Regulator type: RNA regulatory element
Size: 7 genes in 3 operons
Method: comparative genomics reconstruction; positions are relative to the first gene's start codon

Regulated operons:
- metY-metX. Element: AACCCACTTCAGAGC... at -233 (score 35.9). Genes: metY (Deide_16040): O-acetylhomoserine sulfhydrylase (EC 2.5.1.49) / O-succinylhomoserine sulfhydrylase (EC 2.5.1.48); metX (Deide_16030): Homoserine O-acetyltransferase (EC 2.3.1.31).
- metN-metI-metQ. Element: ACCTTTATCCAGAGC... at -261 (score 42.2). Genes: metN (Deide_22360): Methionine ABC transporter ATP-binding protein; metI (Deide_22350): Methionine ABC transporter permease protein; metQ (Deide_22340): Methionine ABC transporter substrate-binding protein.
- metH-metF. Element: ACGGTCATCCAGAGA... at -274 (score 23.7). Genes: metH (Deide_11120): 5-methyltetrahydrofolate--homocysteine methyltransferase (EC 2.1.1.13); metF (Deide_11110): 5,10-methylenetetrahydrofolate reductase-related protein.

Regulon: SAM regulon
Biological process: Methionine biosynthesis
Effector: S-adenosylmethionine
Regulator family: RF00162
Regulog: SAM - Deinococcus-Thermus
